Transmembrane protein 199 (gene TMEM199, UniProt Q8N511, HMDBP14110)

Organism: Homo sapiens
Specific function: Accessory component of the proton-transporting vacuolar (V)-ATPase protein pump involved in intracellular iron homeostasis. In aerobic conditions, required for intracellular iron homeostasis, thus triggering the activity of Fe(2+) prolyl hydroxylase (PHD) enzymes, and leading to HIF1A hydroxylation and subsequent proteasomal degradation. Necessary for endolysosomal acidification and lysosomal degradation (PubMed:28296633). May be involved in Golgi homeostasis (PubMed:26833330).
Domains: Vma12 (PF11712)

Associated metabolites:
Prolyl

Gene Ontology:
Biological process: vacuolar proton-transporting V-type ATPase complex assembly; lysosomal lumen acidification; lysosomal protein catabolic process; cellular response to increased oxygen levels; cellular iron ion homeostasis
Cellular component: vacuolar proton-transporting V-type ATPase complex; endoplasmic reticulum-Golgi intermediate compartment membrane; endoplasmic reticulum membrane; COPI-coated vesicle membrane; integral to membrane; endoplasmic reticulum; lysosome; endomembrane system

References:
PMID 15489334, PMID 16625196, PMID 22814378, PMID 22223895, PMID 28296633, PMID 26833330